HP1 enrichment values

Organism: Plasmodium falciparum 3D7
Source: Malaria Parasite Metabolic Pathways (MPMP)

Roles in the map and the genes that fill them:
- PF3D7_1373500: erythrocyte membrane protein 1, PfEMP1
- PF3D7_1100100: erythrocyte membrane protein 1, PfEMP1
- PF3D7_0800300: erythrocyte membrane protein 1, PfEMP1
- PF3D7_0412700: erythrocyte membrane protein 1, PfEMP1
- PF3D7_1200400: erythrocyte membrane protein 1, PfEMP1
- PF3D7_1100300: rifin
- PF3D7_1240600
- PF3D7_0223500: erythrocyte membrane protein 1, PfEMP1
- PF3D7_0712000: erythrocyte membrane protein 1, PfEMP1
- PF3D7_0833500: erythrocyte membrane protein 1, PfEMP1
- PF3D7_0712600
- PF3D7_0401200: rifin
- PF3D7_0900100: erythrocyte membrane protein 1, PfEMP1
- PF3D7_1219300: erythrocyte membrane protein 1, PfEMP1
- PF3D7_0712300: erythrocyte membrane protein 1, PfEMP1
- PF3D7_0200700
- PF3D7_0421100: erythrocyte membrane protein 1, PfEMP1
- PF3D7_0711700: erythrocyte membrane protein 1, PfEMP1
- PF3D7_1300400: PIR protein rifin
- PF3D7_1041300: erythrocyte membrane protein 1, PfEMP1
- PF3D7_1000100: erythrocyte membrane protein 1, PfEMP1
- PF3D7_0712800: erythrocyte membrane protein 1, PfEMP1
- PF3D7_0808600: erythrocyte membrane protein 1, PfEMP1
- PF3D7_0808700: erythrocyte membrane protein 1, PfEMP1
- PF3D7_1240400: erythrocyte membrane protein 1, PfEMP1
- PF3D7_1255200: erythrocyte membrane protein 1, PfEMP1
- PF3D7_0400100
- PF3D7_0712900: erythrocyte membrane protein 1, PfEMP1
- PF3D7_0222900
- PF3D7_0700100
- PF3D7_0426000
- PF3D7_0300100: erythrocyte membrane protein 1, PfEMP1
- PF3D7_0421300: erythrocyte membrane protein 1, PfEMP1
- PF3D7_0413100: erythrocyte membrane protein 1, PfEMP1
- PF3D7_0631200
- PF3D7_1240900: erythrocyte membrane protein 1, PfEMP1
- PF3D7_0800100: erythrocyte membrane protein 1, PfEMP1
- PF3D7_1150400: erythrocyte membrane protein 1, PfEMP1
- PF3D7_0412400
- PF3D7_0833000: PIR protein rifin
- PF3D7_0115700: erythrocyte membrane protein 1, PfEMP1
- PF3D7_0425800
- PF3D7_0100100
- PF3D7_0425700: rifin PIR protein
- PF3D7_0324900: erythrocyte membrane protein 1, PfEMP1
- PF3D7_0712400
- PF3D7_0617400: erythrocyte membrane protein 1, PfEMP1
- PF3D7_0324400
- PF3D7_0632800
- PF3D7_1200600: erythrocyte membrane protein 1, PfEMP1
- PF3D7_0733000: erythrocyte membrane protein 1, PfEMP1
- PF3D7_0631800: rifin
- PF3D7_1200100: erythrocyte membrane protein 1, PfEMP1
- PF3D7_0937800
- PF3D7_0632200: rifin
- PF3D7_0600900
- PF3D7_0600200
- PF3D7_0400400: erythrocyte membrane protein 1, PfEMP1
- PF3D7_0800200: erythrocyte membrane protein 1, PfEMP1
- PF3D7_0200100
- PF3D7_0324500: rifin
- PF3D7_1300300: erythrocyte membrane protein 1, PfEMP1
- PF3D7_1100200: erythrocyte membrane protein 1, PfEMP1
- PF3D7_0600700: rifin PIR protein
- PF3D7_1480000: rifin PIR protein
- PF3D7_0632600
- PF3D7_0115200: rifin PIR protein
- PF3D7_0809100
- PF3D7_1150300: rifin
- PF3D7_1240200
- PF3D7_1254800: rifin
- PF3D7_0223100: PIR protein rifin
- PF3D7_0632500: erythrocyte membrane protein 1, PfEMP1
- PF3D7_0200800
- PF3D7_0101000
- PF3D7_0937300
- PF3D7_1254000: rifin
- PF3D7_0300400
- PF3D7_0601400
- PF3D7_1240300: erythrocyte membrane protein 1, PfEMP1
- PF3D7_0222400
- PF3D7_1400600: rifin PIR protein
- PF3D7_0901300: rifin PIR protein
- PF3D7_1000400: rifin PIR protein
- PF3D7_1255000: rifin PIR protein
- PF3D7_1200300: PIR protein rifin
- PF3D7_1040800
- PF3D7_1219400
- PF3D7_0113800: DBL containing protein, unknown function
- PF3D7_1372100
- PF3D7_0400800: PIR protein stevor
- PF3D7_0200300: erythrocyte membrane protein 1 (PfEMP1), exon 2
- PF3D7_0937200: lysophospholipase, putative
- PF3D7_0222500
- PF3D7_0300500
- PF3D7_1040400: rifin
- PF3D7_1041200: rifin PIR protein
- PF3D7_0600400
- PF3D7_1254300: PIR protein stevor
- PF3D7_0421500
- PF3D7_0201200: PIR protein rifin
- PF3D7_0100900: rifin PIR protein
- PF3D7_0732700: rifin
- PF3D7_1240700
- PF3D7_0100300
- PF3D7_1400300: rifin
- PF3D7_1475500: LCCL domain-containing protein
- PF3D7_1040600: rifin
- PF3D7_1373000: PIR protein rifin
- PF3D7_0900900: stevor PIR protein
- PF3D7_1400400: PIR protein rifin
- PF3D7_1479500
- PF3D7_0425600
- PF3D7_1150100
- PF3D7_0300700: rifin
- PF3D7_1300700: PIR protein rifin
- PF3D7_0425500: PIR protein stevor
- PF3D7_1301000
- PF3D7_0901000: rifin
- PF3D7_0900600: rifin
- PF3D7_0115500: erythrocyte membrane protein 1 (PfEMP1), pseudogene
- PF3D7_1041100: rifin PIR protein
- PF3D7_0400700: PIR protein rifin
- PF3D7_0700500: rifin
- PF3D7_0413400
- PF3D7_0222700
- PF3D7_0115400: stevor PIR protein
- PF3D7_0301000: acyl-CoA synthetase
- PF3D7_1101300: rifin
- PF3D7_0800500: PIR protein rifin
- PF3D7_0402800
- PF3D7_1254500: rifin
- PF3D7_0200400: stevor PIR protein
- PF3D7_0400500
- PF3D7_1400800
- PF3D7_0223200: rifin
- PF3D7_1222600: AP2 domain transcription factor AP-G
- PF3D7_0302300
- PF3D7_1040700: PIR protein rifin
- PF3D7_0100700: Plasmodium exported protein, unknown function, fragment
- PF3D7_1040100: rifin
- PF3D7_1372700: PIR protein rifin
- PF3D7_0833100: rifin PIR protein
- PF3D7_0421200
- PF3D7_0937600: erythrocyte membrane protein 1, PfEMP1
- PF3D7_0833300
- PF3D7_0200600
- PF3D7_1149800
- PF3D7_1040000: rifin
- PF3D7_0901100: rifin
- PF3D7_0712200
- PF3D7_0732300: PIR protein rifin
- PF3D7_0900700: rifin
- PF3D7_0832700: Plasmodium exported protein (PHISTa-like), unknown function, pseudogene
- PF3D7_1477300: Plasmodium exported protein (PHIST), unknown function
- PF3D7_1040900: PIR protein rifin
- PF3D7_1253700
- PF3D7_0732500: rifin PIR protein
- PF3D7_0937700: rifin PIR protein
- PF3D7_1254100
- PF3D7_0201000: rifin PIR protein
- PF3D7_0114700: rifin PIR protein
- PF3D7_0808800: PIR protein rifin
- PF3D7_0700300
- PF3D7_0401300: rifin
- PF3D7_0901400: rifin
- PF3D7_0832400: PIR protein stevor
- PF3D7_0101800: stevor PIR protein
- PF3D7_0600100
- PF3D7_1254700: rifin
- PF3D7_0711900
- PF3D7_0400900: rifin
- PF3D7_1000500: rifin PIR protein
- PF3D7_0600800
- PF3D7_0700200: PIR protein rifin
- PF3D7_0100800
- PF3D7_0937500: rifin PIR protein
- PF3D7_0102000
- PF3D7_0701800: PIR protein rifin
- PF3D7_0832800
- PF3D7_1150200: rifin PIR protein
- PF3D7_0222800: PIR protein stevor
- PF3D7_0712500
- PF3D7_0222600
- PF3D7_0701200
- PF3D7_0732400: PIR protein rifin
- PF3D7_1479400: rifin PIR protein
- PF3D7_1149900: stevor PIR protein
- PF3D7_0421600
- PF3D7_0413300: rifin
- PF3D7_1150000: PIR protein rifin
- PF3D7_0401000
- PF3D7_0412600
- PF3D7_1300900: PIR protein stevor
- PF3D7_1100400: rifin
- PF3D7_0101900
- PF3D7_1373100: PIR protein rifin
- PF3D7_0323900
- PF3D7_0413200: PIR protein rifin
- PF3D7_0713000: rifin PIR protein
- PF3D7_1000300
- PF3D7_1149700: Plasmodium exported protein (PHISTa), unknown function
- PF3D7_0402500
- PF3D7_0500500: PIR protein rifin
- PF3D7_0617700: rifin PIR protein
- PF3D7_0901200: Plasmodium exported protein, unknown function, fragment
- PF3D7_0100600: rifin PIR protein
- PF3D7_0115300: rifin
- PF3D7_0425300
- PF3D7_0201100: Plasmodium exported protein, unknown function, fragment
- PF3D7_0402600
- PF3D7_0200500: rifin PIR protein
- PF3D7_1041000
- PF3D7_0632000: rifin
- PF3D7_1400700: stevor PIR protein
- PF3D7_0732000: PIR protein stevor
- PF3D7_0700900
- PF3D7_0500400: rifin
- PF3D7_0832500: PIR protein rifin
- PF3D7_1476600: Plasmodium exported protein, unknown function
- PF3D7_0700400
- PF3D7_1254600: stevor PIR protein
- PF3D7_1373300: PIR protein rifin
- PF3D7_1479700: rifin PIR protein
- PF3D7_0901500: rifin
- PF3D7_0937000: Plasmodium exported protein (PHISTb), unknown function; MEC domain-containing protein
- PF3D7_1036300: merozoite surface protein
- PF3D7_0600500
- PF3D7_1253600
- PF3D7_1254400: rifin
- PF3D7_0832900: stevor PIR protein
- PF3D7_1479900: stevor PIR protein
- PF3D7_0425000
- PF3D7_1401000: GBPH protein
- PF3D7_0200900
- PF3D7_0632300: PIR protein rifin
- PF3D7_1000800
- PF3D7_1253900
- PF3D7_0900400: rifin PIR protein
- PF3D7_0221400: PIR protein stevor
- PF3D7_0401400
- PF3D7_0201300
- PF3D7_0600600: erythrocyte membrane protein 1 (PfEMP1), exon 2
- PF3D7_0700600
- PF3D7_0101600: PIR protein rifin
- PF3D7_0532800
- PF3D7_1301200: glycophorin binding protein
- PF3D7_0808900: rifin PIR protein
- PF3D7_1475400: cysteine repeat modular protein 4
- PF3D7_1479600: PIR protein rifin
- PF3D7_0700700
- PF3D7_0617600: PIR protein stevor
- PF3D7_1400500: rifin PIR protein
- PF3D7_1372800: stevor PIR protein
- PF3D7_0402700
- PF3D7_1480100
- PF3D7_0114200: Plasmodium exported protein (hyp4), unknown function exported protein family 3
- PF3D7_1200200: PIR protein rifin
- PF3D7_0936900
- PF3D7_1101200: rifin
- PF3D7_0300900
- PF3D7_0223300: erythrocyte membrane protein 1 (PfEMP1), exon 2
- PF3D7_0833200: rifin PIR protein
- PF3D7_1479800: rifin
- PF3D7_1372500
- PF3D7_1100900: RESA-like protein, pseudogene
- PF3D7_0632700: rifin
- PF3D7_0631900: stevor PIR protein
- PF3D7_0732800
- PF3D7_0114600
- PF3D7_0617500
- PF3D7_1036400: liver stage antigen 1
- PF3D7_0425400: Plasmodium exported protein (PHISTa), unknown function
- PF3D7_0900300: PIR protein rifin
- PF3D7_1477400: Plasmodium exported protein (PHIST), unknown function
- PF3D7_0832300: Plasmodium exported protein (PHISTa-like), unknown function
- PF3D7_1040500: rifin
- PF3D7_0937400: rifin
- PF3D7_0221500
- PF3D7_0713200: DnaJ protein, putative
- PF3D7_0301100
- PF3D7_1100600
- PF3D7_1039600
- PF3D7_0201400: Plasmodium exported protein (hyp10), unknown function
- PF3D7_0302200: cytoadherence linked asexual protein 3.2
- PF3D7_0324600: PIR protein stevor
- PF3D7_0114300
- PF3D7_1100700
- PF3D7_1478400
- PF3D7_0220900
- PF3D7_0632400: rifin
- PF3D7_1000900
- PF3D7_1040300
- PF3D7_0532900: PIR protein rifin
- PF3D7_1478700
- PF3D7_1478300
- PF3D7_0800400: rifin PIR protein
- PF3D7_0115600
- PF3D7_1100500
- PF3D7_0937100: Plasmodium exported protein, unknown function
- PF3D7_1373400: PIR protein rifin
- PF3D7_1149500
- PF3D7_0533000
- PF3D7_1040200: PIR protein stevor
- PF3D7_1372600: PIR protein rifin
- PF3D7_0101300
- PF3D7_1300200: rifin PIR protein
- PF3D7_1100800: Pfmc-2TM Maurer's cleft two transmembrane protein
- PF3D7_0100400
- PF3D7_0221000
- PF3D7_0900200: rifin PIR protein
- PF3D7_1477100: Plasmodium exported protein (hyp6), unknown function
- PF3D7_0713100: Pfmc-2TM Maurer's cleft two transmembrane protein
- PF3D7_0732600: Plasmodium exported protein, unknown function, fragment
- PF3D7_1373200
- PF3D7_0833400: rifin PIR protein
- PF3D7_1477000
- PF3D7_0114400
- PF3D7_0113200
- PF3D7_1101100: PIR protein rifin
- PF3D7_1300500
- PF3D7_0102100
- PF3D7_1255100: rifin
- PF3D7_1477700: Plasmodium exported protein (PHISTa), unknown function
- PF3D7_1000200: PIR protein rifin
- PF3D7_1254900: Plasmodium exported protein, unknown function, fragment
- PF3D7_0832600: stevor PIR protein
- PF3D7_0221300
- PF3D7_0731900
- PF3D7_0601300: exported protein family 1
- PF3D7_1252400
- PF3D7_1219200
- PF3D7_0901600: PIR protein stevor
- PF3D7_0500300
- PF3D7_0732900: PIR protein rifin
- PF3D7_0200200
- PF3D7_0401500
- PF3D7_0425200: Plasmodium exported protein (hyp15), unknown function
- PF3D7_0713300
- PF3D7_1400200: PIR protein rifin
- PF3D7_0900500: rifin
- PF3D7_0400300
- PF3D7_0115000: surface-associated interspersed protein 1.3 (SURFIN 1.3)
- PF3D7_1301100
- PF3D7_1219500
- PF3D7_0425100: Plasmodium exported protein (hyp6), unknown function
- PF3D7_1253800: Plasmodium exported protein (PHISTa), unknown function
- PF3D7_1477200: Plasmodium exported protein (hyp15), unknown function
- PF3D7_0600300
- PF3D7_0700800: Pfmc-2TM Maurer's cleft two transmembrane protein
- PF3D7_1039100
- PF3D7_1039700: Pfmc-2TM Maurer's cleft two transmembrane protein
- PF3D7_1478500
- PF3D7_0223400: rifin PIR protein
- PF3D7_1300600: rifin PIR protein
- PF3D7_0701600: Pfmc-2TM Maurer's cleft two transmembrane protein
- PF3D7_0701100: rifin
- PF3D7_0532700
- PF3D7_1478200
- PF3D7_0533100
- PF3D7_0114500: Plasmodium exported protein (hyp10), unknown function
- PF3D7_1000700
- PF3D7_1146700
- PF3D7_0324800: rifin
- PF3D7_0401700
- PF3D7_1478000: gametocyte exported protein 17 Plasmodium exported protein (PHISTa), unknown function
- PF3D7_0601100: exported protein family 3 Plasmodium exported protein (hyp4), unknown function
- PF3D7_0401900: acyl-CoA synthetase
- PF3D7_1301300
- PF3D7_1253000: gametocyte exported protein 1 gametocyte erythrocyte cytosolic protein
- PF3D7_0500600
- PF3D7_0400600
- PF3D7_0114800: Plasmodium exported protein (hyp7), unknown function
- PF3D7_0100200
- PF3D7_0100500
- PF3D7_0832000: PIR protein stevor
- PF3D7_0114100: Pfmc-2TM Maurer's cleft two transmembrane protein
- PF3D7_0302500
- PF3D7_0221600: Plasmodium exported protein, unknown function, pseudogene
- PF3D7_0202100
- PF3D7_0221800
- PF3D7_0114900
- PF3D7_0800700: surface-associated interspersed protein 8.3 (SURFIN 8.3)
- PF3D7_0800900
- PF3D7_0300200
- PF3D7_0621400: Pf77 protein inner membrane complex protein 1j, putative
- PF3D7_0800600: Plasmodium exported protein (PHISTa), unknown function
- PF3D7_0425900: PIR protein rifin
- PF3D7_0500700
- PF3D7_1475800
- PF3D7_1400100
- PF3D7_0930300: merozoite surface protein 1
- PF3D7_1476500: probable protein, unknown function
- PF3D7_1000600: rifin PIR protein
- PF3D7_1425600: zinc finger protein, putative
- PF3D7_0701900: Plasmodium exported protein, unknown function
- PF3D7_1475900: kelt protein
- PF3D7_1423400: conserved Plasmodium membrane protein, unknown function
- PF3D7_1200500: rifin
- PF3D7_1462600
- PF3D7_1253500: Plasmodium exported protein, unknown function

Category: Genetic Information Processing > Replication
